# zinc finger CCCH domain-containing protein 11
KEGG ortholog K22415
Symbol: ZC3H11

Functional classification
* KEGG Orthology (KO) > Brite Hierarchies > Protein families: genetic information processing > Messenger RNA biogenesis
* Messenger RNA biogenesis > Eukaryotic type > mRNA surveillance and transport factors > Transport factors > Other transport factors

Genes in model organisms
* Homo sapiens (human): ZC3H11C, ZC3H11B, ZC3H11A
* Mus musculus (house mouse): Zc3h11a
* Rattus norvegicus (rat): 134485936, Zc3h11a
* Danio rerio (zebrafish): zc3h11a

References
* Folco EG et al. The proteins PDIP3 and ZC11A associate with the human TREX complex in an ATP-dependent manner and function in mRNA export. PLoS One 7:e43804 (2012) doi:10.1371/journal.pone.0043804
